# Phenol (JP18/USP)
KEGG drug D00033
Also called: Liquefied phenol (JP18); Phenol for disinfection (JP18); Phenol, liquefied; Paoscle (TN)

Properties:
* Formula: C6H6O
* Exact mass: 94.0419
* Mol weight: 94.11

Efficacy:
* Analgesic, Anesthetic (oral), Antipruritic, Disinfectant, Hemorrhoid agent (sclerosing), Pharmaceutic aid (preservative)

Class:
* Neuropsychiatric agent
* DG02030  Anesthetics
* DG01675  Local anesthetic

Classification:
* Anatomical Therapeutic Chemical (ATC) classification > C CARDIOVASCULAR SYSTEM > C05 VASOPROTECTIVES > C05B ANTIVARICOSE THERAPY > C05BB Sclerosing agents for local injection > C05BB05 Phenol
* Anatomical Therapeutic Chemical (ATC) classification > D DERMATOLOGICALS > D08 ANTISEPTICS AND DISINFECTANTS > D08A ANTISEPTICS AND DISINFECTANTS > D08AE Phenol and derivatives > D08AE03 Phenol
* Anatomical Therapeutic Chemical (ATC) classification > N NERVOUS SYSTEM > N01 ANESTHETICS > N01B ANESTHETICS, LOCAL > N01BX Other local anesthetics > N01BX03 Phenol
* Anatomical Therapeutic Chemical (ATC) classification > R RESPIRATORY SYSTEM > R02 THROAT PREPARATIONS > R02A THROAT PREPARATIONS > R02AA Antiseptics > R02AA19 Phenol
* Therapeutic category of drugs in Japan > 2  Agents affecting individual organs > 25  Urogenital and anal organ agents > 255  Hemorrhoidal preparations > 2559  Others
* Therapeutic category of drugs in Japan > 2  Agents affecting individual organs > 26  Epidermides > 261  Antimicrobial agents > 2619  Others
* Therapeutic category of drugs in Japan > 2  Agents affecting individual organs > 27  Dental preparations > 273  Analgesics and sedatives > 2730  Analgesics and sedatives
* Classification of Japanese OTC drugs > Agents for otolaryngologic use > 71 Ear drops
* Classification of Japanese OTC drugs > Agents for dental and stomatological use > 75 Toothache and pyorrhea remedies
* Risk category of Japanese OTC drugs > Second-class OTC drugs > Inorganic and organic chemicals > Phenol
* Drug groups > Neuropsychiatric agent > DG02030  Anesthetics > DG01675  Local anesthetic > DG00301  Phenol
* Drugs listed in the Japanese Pharmacopoeia > Chemicals

Comment:
* Volume percent 88 or more of Phenol is contained in the Liquefied phenol.
* Volume percent 95 or more of Phenol is contained in the Phenol for disinfection.
* Same as: C00146
* Therapeutic category: 2559 2619 2730
* ATC code: C05BB05 D08AE03 N01BX03 R02AA19
* Chemical structure group: DG00301
* Product (DG00301): D00033<JP> D06534<JP>
* Product (mixture): D04412<JP> D04802<JP> D04840<JP>

Cross-references:
* CAS: 108-95-2
* PubChem: 7847101
* PDB-CCD: IPH[PDBj]
* LigandBox: D00033
* NIKKAJI: J2.873H
